OR3A1 (Homo sapiens): relations recorded in Comparative Toxicogenomics Database
Pathway Commons computed the links between genes from records about chemicals. Many just mean that two genes share a chemical or a treatment in the cited papers.

OR3A1 has its state changed by CXCL8 [PMID 25435355, 28238931]; HSPA1A [PMID 25435355, 31730894].
OR3A1 is affected by CGP 52608 [PMID 28238834]; benzo[a]pyrene [PMID 25435355]; cadmium atom [PMID 24376830]; crocidolite asbestos [PMID 17331233].
OR3A1 is in a complex with RORA.